Pathway: LPS lipid A biosynthesis
Organism: Bordetella petrii (strain ATCC BAA-461 / DSM 12804 / CCUG 43448 / CIP 107267 / Se-1111R)

Class: Bacterial outer membrane biogenesis

Member: Bifunctional protein GlmU, gene glmU (Bpet0181), UniProt A9HWM1, EC 2.7.7.23, 2.3.1.157
  alpha-D-glucosamine 1-phosphate + acetyl-CoA = N-acetyl-alpha-D-glucosamine 1-phosphate + CoA + H(+) [RHEA:13725]
  N-acetyl-alpha-D-glucosamine 1-phosphate + UTP + H(+) = UDP-N-acetyl-alpha-D-glucosamine + diphosphate [RHEA:13509]
  Cofactors: Mg(2+)
  Location: Cytoplasm
  Function: Catalyzes the last two sequential reactions in the de novo biosynthetic pathway for UDP-N-acetylglucosamine (UDP-GlcNAc). The C-terminal domain catalyzes the transfer of acetyl group from acetyl coenzyme A to glucosamine-1-phosphate (GlcN-1-P) to produce N-acetylglucosamine-1-phosphate (GlcNAc-1-P), which is converted into UDP-GlcNAc by the transfer of uridine 5-monophosphate (from uridine 5-triphosphate), a reaction catalyzed by the N-terminal domain.
  Evidence for the pathway: by sequence model
Member: Lipid-A-disaccharide synthase, gene lpxB (Bpet2522), UniProt A9INR9, EC 2.4.1.182
  a lipid X + a UDP-2-N,3-O-bis[(3R)-3-hydroxyacyl]-alpha-D-glucosamine = a lipid A disaccharide + UDP + H(+) [RHEA:67828]
  Function: Condensation of UDP-2,3-diacylglucosamine and 2,3-diacylglucosamine-1-phosphate to form lipid A disaccharide, a precursor of lipid A, a phosphorylated glycolipid that anchors the lipopolysaccharide to the outer membrane of the cell.
  Evidence for the pathway: by sequence model
Member: UDP-3-O-acylglucosamine N-acyltransferase, gene lpxD (Bpet2525), UniProt A9INS9, EC 2.3.1.191
  a UDP-3-O-[(3R)-3-hydroxyacyl]-alpha-D-glucosamine + a (3R)-hydroxyacyl-[ACP] = a UDP-2-N,3-O-bis[(3R)-3-hydroxyacyl]-alpha-D-glucosamine + holo-[ACP] + H(+) [RHEA:53836]
  Function: Catalyzes the N-acylation of UDP-3-O-acylglucosamine using 3-hydroxyacyl-ACP as the acyl donor. Is involved in the biosynthesis of lipid A, a phosphorylated glycolipid that anchors the lipopolysaccharide to the outer membrane of the cell.
  Evidence for the pathway: by sequence model
